Kinetic measurements of one enzymatic reaction
Lactococcus lactis subsp. cremoris: aminoacylase (EC 3.5.1.14), Q9AH13. Source: Purification and characterisation of a lactococcal aminoacylase (PMID 12682714).
  forward direction; rate law Michaelis-Menten; recombinant; pH 7, 30 °C; Km(N-Acetyl-L-tryptophan) 0.0024 ± 0.0003 M, Vmax 0.00539 ± 0.0002383 mol s^-1 g^-1, concentration(N-Acetyl-L-tryptophan) 0.001 to 0.04 M, concentration(unknown compound) 0.02 mg/ml

Reaction: H2O + N-Acetyl-L-tryptophan <-> L-Tryptophan + Acetate (SABIO-RK)